iRhto1108C (BioModels MODEL2408140001): Atrazine degradation
Organism: an unnamed organism
2 reactions and 2 genes.
The model assigns no subsystems; reactions are grouped by the KEGG pathway of their KEGG reaction, so a group may be only a fragment of its pathway.

- urea-1-carboxylic acid + H2O + 3 H+ => 2 CO2 + 2 ammonium in the cytoplasm. allophanate hydrolase (EC 6.3.4.6), encoded by DUR1,2 [rt0958].
- H2O + 2 H+ + Urea CH4N2O <=> CO2 + 2 ammonium in the cytoplasm. urease (EC 3.5.1.5), encoded by rt2839.

Genes: DUR1,2, rt2839